Source: MetaCyc pathway diagram

Processes:
1. geranyl diphosphate => (4S)-limonene + diphosphate
   catalysed by: (4S)-limonene synthase; terpinolene synthase; 3-carene synthase; myrcene synthase; monoterpene synthase; β-phellandrene synthase; 1,8-cineole synthase; pinene synthase; camphene synthase; γ-humulene synthase; δ-selinene synthase
2. O2 + a reduced [NADPH-hemoprotein reductase] + (4S)-limonene => an oxidized [NADPH-hemoprotein reductase] + H2O + (4S)-perillyl alcohol
   catalysed by: perillyl alcohol/perillyl aldehyde synthase; (-)-limonene 7-hydroxylase; cytochrome P450 2C9 [endoplasmic reticulum membrane]
3. O2 + a reduced [NADPH-hemoprotein reductase] + (4S)-perillyl alcohol => (4S)-perillyl aldehyde + 2 H2O + an oxidized [NADPH-hemoprotein reductase]
   catalysed by: perillyl alcohol/perillyl aldehyde synthase

Pathway name: perillyl aldehyde biosynthesis

Identifier: PWY-6436
